cis-calamenene related sesquiterpenoids biosynthesis (MetaCyc pathway; reactions matched in BKMS-react)

1. (2E,6E)-farnesyl diphosphate = cis-muurola-3,5-diene + diphosphate
   enzyme: cis-muuroladiene synthase (EC 4.2.3.67)
   note: natural substrates
   ids: MetaCyc RXN-9962; SABIO-RK 15497; BRENDA BR49549
2. (2E,6E)-farnesyl diphosphate = cis-muurola-4(14),5-diene + diphosphate
   enzyme: cis-muuroladiene synthase (EC 4.2.3.67)
   note: natural substrates
   ids: MetaCyc RXN-9963; BRENDA BR49550
Gene names in square brackets are Swiss-Prot proteins with that EC number.